Organism: Homo sapiens
Source: TCDB, family

Members (9):
CMTM1, CMTM4, CMTM5, CMTM6, CMTM7, MAL, MARVELD3, MYADM, PLP2

Category: Plasmolipin (Plasmolipin)